Ptgir, prostaglandin I2 (prostacyclin) receptor (IP) (Macaca mulatta)
============================================================

Lipid-related gene in the LIPID MAPS Proteome Database (LMP013092). Gene ID 292661. UniProt P43253.

Alternate names: prostacyclin receptor; PGI receptor; PGI2 receptor; prostanoid IP receptor; prostaglandin I2 receptor; prostaglandin I receptor (IP);
Map Location: 1q21
KEGG pathways: Neuroactive ligand-receptor interaction; Platelet activation; Vascular smooth muscle contraction
Reactome pathways: Class A/1 (Rhodopsin-like receptors); Eicosanoid ligand-binding receptors; G alpha (s) signalling events; GPCR downstream signaling; GPCR ligand binding; Hemostasis; Platelet homeostasis; Prostacyclin signalling through prostacyclin receptor; Prostanoid ligand receptors; Signal Transduction; Signaling by GPCR
GO function: G-protein coupled receptor activity (IEA)
GO process: adenylate cyclase-activating G-protein coupled receptor signaling pathway (IEA); negative regulation of platelet-derived growth factor receptor signaling pathway (IEA); negative regulation of smooth muscle cell proliferation (IEA); positive regulation of cAMP biosynthetic process (IEA); positive regulation of cAMP-mediated signaling (IEA); response to lipopolysaccharide (IEA)
GO component: cytosol (IEA); integral component of membrane (IEA); plasma membrane (IEA)
Domains: G protein-coupled receptor, rhodopsin-like; GPCR, rhodopsin-like, 7TM; Prostacyclin (prostanoid IP) receptor; Prostanoid receptor